Phosphorylated SMAD2/3 signaling pathways regulate the process of HCC
The Role of TGF-β/SMAD Signaling in Hepatocellular Carcinoma: from Mechanism to Therapy and Prognosis. Xin Xin, et al. Int J Biol Sci. 2024;20(4). PMC10878151, F4

Phosphorylated SMAD2/3 signaling pathways regulate the process of HCC. (A) Phosphorylation at the C-terminal of SMAD2/3 can inhibit the progression of HCC by promoting p15INK4B or p21CIP1 and inhibiting Bcl-2 or c-Myc. (B) Phosphorylation of SMAD2/3 in the Linker region facilitates HCC by promoting PAI-1 or c-Myc

Automatic matches of the figure's words to Homo sapiens gene names (unchecked): SMAD2, SMAD3, SMAD4
